CKB1 (SGD:S000002987)
Organism: Saccharomyces cerevisiae S288C
Type: Gene Ontology causal activity model

Annotated activities:
- CKB1 acts in regulation of transcription by RNA polymerase I [direct assay: PMID 11551505]
- CKB1 acts in regulation of transcription by RNA polymerase III [direct assay: PMID 11551505]
- CKB1 acts in DNA damage response [direct assay: PMID 11551505]
- CKB1 has protein kinase regulator activity; input CKA1; input CKA2 [direct assay: PMID 8135547]
- CKB1 has protein kinase regulator activity [mutant phenotype: PMID 11827175]
- CKB1 has protein serine/threonine kinase inhibitor activity [direct assay: PMID 18265947]
- CKB1 has zinc ion binding [automatically integrated combinatorial: PMID 30358795]
Other statements:
- CKB1 (part of UTP-C complex) [direct assay: PMID 17515605]
- CKB1 (part of protein kinase CK2 complex) [direct assay: PMID 8135547]